Pathway figure: Interleukin-22 in Renal Protection and Its Pathological Role in Kidney Diseases
Paper: Interleukin-22 in Renal Protection and Its Pathological Role in Kidney Diseases. Qianqian Ma, et al. Front Immunol. 2022;13:851818. PMC9008451, F2
Automatic matches of the figure's words to Homo sapiens gene names (unchecked): AHR, TLR4, TLR2, STAT3, BAD, NLRP3, CCL2, CXCL10

Caption: The biological effect of IL-22. (A) The protective role against microorganisms including bacterial and fungal. The induction of various antimicrobial peptides, like psoriasis (S100A7), calgranulin-A (S100A8), calgranulin-B (S100A9), β-defensin-3 (mβD3), and lipocalin-2. (B) The protective role in promoting regeneration. IL-22-mediated regenerative function by activation of JAK-STAT3 and ERK1/2 phosphorylation. After the onset of AKI, TLR4-IL-22 signaling is a specific stimulus for IL-22 induction. Other than that, activation of STAT3 and AKT can be detected after I/R, followed by an increase in Bcl-2 levels and a decrease in Bad levels. (C) The protective role in the inhibition of oxidative stress. It may promote renal repair through the active expression of renal reprogramming PFBFK3 by IL-22 mainly inducing STAT3-AMPK/AKT signaling after injury, slowing down the accumulation of reactive oxygen radical ROS production and mitochondrial dysfunction, which can further protect renal function by inhibiting the NLRP3/Caspase-1/IL-1β signaling pathway. (D) The pathological effects in recruiting chemokines. The involvement of IL-22 in the induction of CCL2 and CXCL10, which promotes the infiltration of macrophages to dampen kidney inflammation. (E) The pathological effects in inducing chronic renal anemia. IL-22 exacerbates anemia through inducing erythropoietin apoptosis and hepcidin production.
